Pathway figure: Short chain fatty acids (SCFAs) are produced by gut bacteria
Paper: The Response of the Gut Microbiota to Dietary Changes in the First Two Years of Life. Yichen Li, et al. Front Pharmacol. 2020;11:334. PMC7089920, F1

Caption: Short chain fatty acids (SCFAs) are produced by gut bacteria. The three major SCFAs are acetate, propionate, and butyrate. Four pathways are known for the production of butyrate from carbohydrates: the acetyl-coenzyme A pathway is the most prevalent followed by the lysine pathway, 4-aminobutyrate and glutarate-based pathways.
